Budding

Organism: Homo sapiens
Source: Reactome R-HSA-168302; GO: virion assembly (GO:0019068)

Part of: Virus Assembly and Release

The process by which influenza virus particles bud from an infected cell is not very well understood. Accumulation of M1 at the inner leaflet of the plasma membrane is thought to be the trigger for the initiation of bud formation. This bud formation continues until the inner core of the virus is completely enveloped. Completion of the budding process requires the membrane at the base of the bud to fuse. Although M1 is thought to be the driving force for bud formation, other viral and cellular proteins have been demonstrated to affect size and shape of the virus particle. Generally, influenza virus particles are either spherical or filamentous and this characteristic morphology is genetically linked to the M segment (Bourmakina, 2003; Roberts, 1998). Host factors such as polarization and the actin cytoskeleton play a critical role in determining the shape of filamentous particles (Roberts, 1998; Simpson-Holley, 2002).
Evidence (PubMed): 15567494, 12359424, 16139601, 12604801, 9448697, 9576955

Steps:

Step 1. Membrane fusion
The final step in the budding process is the fusion of the lipid membrane surrounding the virion core, producing an extracellular enveloped virus particle (Nayak et al. 2004).
Host Derived Lipid Bilayer Membrane Rich In Sphingolipids And Cholesterol + SA + Intracellular assembly complex → Sialic Acid Bound Influenza A Viral Particle
Takes place in: plasma membrane
Where:
  SA = sialic acid
  Intracellular assembly complex = complex of 500 Glycosylated, palmitylated and folded HA trimer, 45 PB2, Genomic RNA Segment 6 (Unknown), Genomic RNA Segment 8 (NS), 45 PB1, 60 palmitylated M2 Tetramer, Genomic RNA Segment 5 (Unknown), Genomic RNA Segment 7 (Unknown), 165 NEP/NS2, Genomic RNA Segment 4 (Unknown), Genomic RNA Segment 2 (Unknown), 3000 M1, 100 Gycosylated NA Tetramer, 1000 NP, Genomic RNA Segment 3 (Unknown), Genomic RNA Segment 1 (Unknown), 45 PA
  Glycosylated, palmitylated and folded HA trimer = complex of 3 HA folded, glycosylated, and palmitylated
  palmitylated M2 Tetramer = complex of 4 palmitylated M2
  Gycosylated NA Tetramer = complex of 4 Glycosylated NA
  Sialic Acid Bound Influenza A Viral Particle = complex of Membrane enveloped Influenza Virion RNP complex, SA
  Membrane enveloped Influenza Virion RNP complex = complex of Genomic RNA Segment 7 (Unknown), 3000 M1, Genomic RNA Segment 2 (Unknown), Genomic RNA Segment 3 (Unknown), Genomic RNA Segment 5 (Unknown), 165 NEP/NS2, 60 palmitylated M2 Tetramer, Genomic RNA Segment 6 (Unknown), 100 Gycosylated NA Tetramer, Genomic RNA Segment 4 (Unknown), Host Derived Lipid Bilayer Membrane Rich In Sphingolipids And Cholesterol, Genomic RNA Segment 1 (Unknown), 500 Trimeric palmitylated HA, Genomic RNA Segment 8 (NS), 1000 NP, 45 PB1, 45 PA, 45 PB2
  Trimeric palmitylated HA = complex of 3 HA folded, glycosylated, and palmitylated
Evidence (PubMed): 15567494

Genes (0): 
Influenza A virus (A/Puerto Rico/8/1934(H1N1)) genes: HA, M, NA, NP, NS, PA, PB1, PB2
Influenza A virus genes: NS, Unknown